Hoxc5 (MGI:MGI:96196)
GO-CAM causal activity model. Organism: Mus musculus.

Annotated activities:
- Hoxc5 acts causally upstream of or within embryonic skeletal system development (results in development of T1 vertebra) [PMID 17626057]
- Hoxc5 acts causally upstream of or within anterior/posterior pattern specification (occurs in rib) [PMID 17626057]
- Hoxc5 acts causally upstream of or within anterior/posterior pattern specification (occurs in C7 vertebra) [PMID 17626057]
- Hoxc5 acts causally upstream of or within anterior/posterior pattern specification (occurs in C5 vertebra) [PMID 17626057]
- Hoxc5 acts causally upstream of or within embryonic skeletal system development (results in development of sternum) [PMID 17626057]
- Hoxc5 acts causally upstream of or within embryonic skeletal system development (results in development of rib) [PMID 17626057]
- Hoxc5 acts causally upstream of or within anterior/posterior pattern specification (occurs in C3 vertebra) [PMID 17626057]
- Hoxc5 acts causally upstream of or within embryonic skeletal system development (results in development of C3 vertebra) [PMID 17626057]
- Hoxc5 acts causally upstream of or within anterior/posterior pattern specification (occurs in C6 vertebra) [PMID 17626057]
- Hoxc5 acts causally upstream of or within embryonic skeletal system development (results in development of C6 vertebra) [PMID 17626057]
- Hoxc5 acts causally upstream of or within anterior/posterior pattern specification (occurs in C4 vertebra) [PMID 17626057]
- Hoxc5 acts causally upstream of or within embryonic skeletal system development (results in development of C4 vertebra) [PMID 17626057]
- Hoxc5 acts causally upstream of or within anterior/posterior pattern specification (occurs in sternum) [PMID 17626057]
- Hoxc5 acts causally upstream of or within anterior/posterior pattern specification (occurs in T2 vertebra) [PMID 17626057]
- Hoxc5 acts causally upstream of or within embryonic skeletal system development (results in development of C7 vertebra) [PMID 17626057]
- Hoxc5 acts causally upstream of or within embryonic skeletal system development (results in development of T2 vertebra) [PMID 17626057]
- Hoxc5 acts causally upstream of or within embryonic skeletal system development (results in development of C5 vertebra) [PMID 17626057]
- Hoxc5 acts causally upstream of or within anterior/posterior pattern specification (occurs in T1 vertebra) [PMID 17626057]